Regulon: SCO6520 regulon
Species: Streptomyces coelicolor A3(2)
Database: Abasy Atlas

Targets (6):
- SCO7277, regulator protein: weak evidence
- SCO7278, RNA polymerase sigma factor: weak evidence
- hrdD (SCO3202), RNA polymerase principal sigma factor: weak evidence
- SCO7325, anti-sigma factor antagonist: weak evidence
- mshA (SCO4204), glycosyltransferase: weak evidence
- cysS (SCO4235), cysteinyl-tRNA synthetase: weak evidence
